MNXR120241: beta-ketoacyl-[acyl-carrier-protein] synthase II

Reaction: CO2 (MNXM13) + a (7Z)-3-oxo-hexadec-7-enoyl-[acp] (MNXM147908) + a soluble [acyl-carrier protein] (MNXM740695) = a (5Z)-tetradec-5-enoyl-[acp] (MNXM147907) + H(+) (MNXM1) + a malonyl-[acp] (MNXM731939)
Mass and charge balanced.
Compounds:
- CO2 (MNXM13; chebi:16526), CO2, charge 0, SMILES O=C=O
- a (7Z)-3-oxo-hexadec-7-enoyl-[acp] (MNXM147908; metacycM:7Z-3-oxo-hexadec-7-enoyl-ACPs), C30H51N3O10PS*2, charge -1, SMILES [*]N[C@@H](COP(=O)([O-])OCC(C)(C)[C@@H](O)C(=O)NCCC(=O)NCCSC(=O)CC(=O)CCC/C=C\CCCCCCCC)C([*])=O
- a soluble [acyl-carrier protein] (MNXM740695; metacycM:ACP), C14H25N3O8PS*2, charge -1, SMILES [*]N[C@@H](COP(=O)([O-])OCC(C)(C)[C@@H](O)C(=O)NCCC(=O)NCCS)C([*])=O
- a (5Z)-tetradec-5-enoyl-[acp] (MNXM147907; metacycM:5Z-tetradec-5-enoyl-ACPs), C28H49N3O9PS*2, charge -1, SMILES [*]N[C@@H](COP(=O)([O-])OCC(C)(C)[C@@H](O)C(=O)NCCC(=O)NCCSC(=O)CCC/C=C\CCCCCCCC)C([*])=O
- H(+) (MNXM1; mnx:PROTON), H, charge 1, SMILES [H+]
- a malonyl-[acp] (MNXM731939; metacycM:MALONYL-ACP), C17H26N3O11PS*2, charge -2, SMILES [*]N[C@@H](COP(=O)([O-])OCC(C)(C)[C@@H](O)C(=O)NCCC(=O)NCCSC(=O)CC(=O)[O-])C([*])=O
EC numbers: 2.3.1.179 (beta-ketoacyl-[acyl-carrier-protein] synthase II); 2.3.1.41 (beta-ketoacyl-[acyl-carrier-protein] synthase I)

The same reaction in each source database:
- MetaCyc RXN-16621: a (5Z)-tetradec-5-enoyl-[acp] + a malonyl-[acp] + H+ => a (7Z)-3-oxo-hexadec-7-enoyl-[acp] + a soluble [acyl-carrier protein] + CO2
